Glycerophospholipid metabolism: steps and enzymes across species

Class: Membrane lipid metabolism. Curated in 663 organisms.

Members:
- Glycerol-3-phosphate dehydrogenase [NAD(P)+] (EC 1.1.1.94), 576 proteins: sn-glycerol 3-phosphate + NAD(+) = dihydroxyacetone phosphate + NADH + H(+); sn-glycerol 3-phosphate + NADP(+) = dihydroxyacetone phosphate + NADPH + H(+)
- Geranylgeranylglyceryl phosphate synthase (EC 2.5.1.41), 62 proteins: sn-glycerol 1-phosphate + (2E,6E,10E)-geranylgeranyl diphosphate = sn-3-O-(geranylgeranyl)glycerol 1-phosphate + diphosphate
- Glycerol-1-phosphate dehydrogenase [NAD(P)+] (EC 1.1.1.261), 61 proteins: sn-glycerol 1-phosphate + NAD(+) = dihydroxyacetone phosphate + NADH + H(+); sn-glycerol 1-phosphate + NADP(+) = dihydroxyacetone phosphate + NADPH + H(+)
- CDP-archaeol synthase (EC 2.7.7.67), 54 proteins: 2,3-bis-O-(geranylgeranyl)-sn-glycerol 1-phosphate + CTP + H(+) = CDP-2,3-bis-O-(geranylgeranyl)-sn-glycerol + diphosphate
- Heptaprenylglyceryl phosphate synthase (EC 2.5.1.n9), 54 proteins: sn-glycerol 1-phosphate + all-trans-heptaprenyl diphosphate = 3-heptaprenyl-sn-glycero-1-phosphate + diphosphate
- Digeranylgeranylglyceryl phosphate synthase (EC 2.5.1.42), 40 proteins: sn-3-O-(geranylgeranyl)glycerol 1-phosphate + (2E,6E,10E)-geranylgeranyl diphosphate = 2,3-bis-O-(geranylgeranyl)-sn-glycerol 1-phosphate + diphosphate
- Digeranylgeranylglycerophospholipid reductase (EC 1.3.-.-), 16 proteins: a 2,3-bis-O-phytanyl-sn-glycerol 1-phospholipid + 8 A = a 2,3-bis-O-(geranylgeranyl)-sn-glycerol 1-phospholipid + 8 AH2; 2,3-bis-O-(phytanyl)-sn-glycerol 1-phosphate + 8 A = 2,3-bis-O-(geranylgeranyl)-sn-glycerol 1-phosphate + 8 AH2; CDP-2,3-bis-O-(geranylgeranyl)-sn-glycerol + 8 AH2 = CDP-2,3-bis-O-(phytanyl)-sn-glycerol + 8 A; archaetidylserine + 8 AH2 = 2,3-bis-O-phytanyl-sn-glycero-3-phospho-L-serine + 8 A
- Digeranylgeranylglycerophospholipid reductase (EC 1.3.7.11), 10 proteins: a 2,3-bis-O-phytanyl-sn-glycerol 1-phospholipid + 8 oxidized 2[4Fe-4S]-[ferredoxin] = a 2,3-bis-O-(geranylgeranyl)-sn-glycerol 1-phospholipid + 8 reduced 2[4Fe-4S]-[ferredoxin] + 16 H(+); 2,3-bis-O-(phytanyl)-sn-glycerol 1-phosphate + 8 oxidized 2[4Fe-4S]-[ferredoxin] = 2,3-bis-O-(geranylgeranyl)-sn-glycerol 1-phosphate + 8 reduced 2[4Fe-4S]-[ferredoxin] + 16 H(+); a 2,3-bis-O-phytanyl-sn-glycerol 1-phospholipid + 8 A = a 2,3-bis-O-(geranylgeranyl)-sn-glycerol 1-phospholipid + 8 AH2; CDP-2,3-bis-O-(geranylgeranyl)-sn-glycerol + 8 AH2 = CDP-2,3-bis-O-(phytanyl)-sn-glycerol + 8 A; archaetidylserine + 8 AH2 = 2,3-bis-O-phytanyl-sn-glycero-3-phospho-L-serine + 8 A
- Glycerol-3-phosphate dehydrogenase [NAD(P)+] 1 (EC 1.1.1.94), 8 proteins: sn-glycerol 3-phosphate + NAD(+) = dihydroxyacetone phosphate + NADH + H(+); sn-glycerol 3-phosphate + NADP(+) = dihydroxyacetone phosphate + NADPH + H(+)
- Glycerol-3-phosphate dehydrogenase [NAD(P)+] 2 (EC 1.1.1.94), 8 proteins: sn-glycerol 3-phosphate + NAD(+) = dihydroxyacetone phosphate + NADH + H(+); sn-glycerol 3-phosphate + NADP(+) = dihydroxyacetone phosphate + NADPH + H(+)
- Cytosolic phospholipase A2 (EC 3.1.1.4, 3.1.1.5), 7 proteins: a 1,2-diacyl-sn-glycero-3-phosphocholine + H2O = a 1-acyl-sn-glycero-3-phosphocholine + a fatty acid + H(+); a 1-O-alkyl-2-acyl-sn-glycero-3-phosphocholine + H2O = a 1-O-alkyl-sn-glycero-3-phosphocholine + a fatty acid + H(+); a 1-acyl-sn-glycero-3-phosphocholine + H2O = sn-glycerol 3-phosphocholine + a fatty acid + H(+); 1-hexadecanoyl-2-(5Z,8Z,11Z,14Z-eicosatetraenoyl)-sn-glycero-3-phosphocholine + H2O = 1-hexadecanoyl-sn-glycero-3-phosphocholine + (5Z,8Z,11Z,14Z)-eicosatetraenoate + H(+); 1,2-di-(5Z,8Z,11Z,14Z-eicosatetraenoyl)-sn-glycero-3-phosphocholine + H2O = 1-(5Z,8Z,11Z,14Z-eicosatetraenoyl)-sn-glycero-3-phosphocholine + (5Z,8Z,11Z,14Z)-eicosatetraenoate + H(+); 1-octadecanoyl-2-(5Z,8Z,11Z,14Z-eicosatetraenoyl)-sn-glycero-3-phosphocholine + H2O = 1-octadecanoyl-sn-glycero-3-phosphocholine + (5Z,8Z,11Z,14Z)-eicosatetraenoate + H(+); 1-hexadecanoyl-2-(9Z,12Z-octadecadienoyl)-sn-glycero-3-phosphocholine + H2O = (9Z,12Z)-octadecadienoate + 1-hexadecanoyl-sn-glycero-3-phosphocholine + H(+); 1-octadecanoyl-2-(9Z,12Z,15Z-octadecatrienoyl)-sn-glycero-3-phosphocholine + H2O = (9Z,12Z,15Z)-octadecatrienoate + 1-octadecanoyl-sn-glycero-3-phosphocholine + H(+); 1-(5Z,8Z,11Z,14Z-eicosatetraenoyl)-2-hexadecanoyl-sn-glycero-3-phosphocholine + H2O = 1-(5Z,8Z,11Z,14Z-eicosatetraenoyl)-sn-glycero-3-phosphocholine + hexadecanoate + H(+); 1-O-hexadecyl-2-(5Z,8Z,11Z,14Z)-eicosatetraenoyl-sn-glycero-3-phosphocholine + H2O = 1-O-hexadecyl-sn-glycero-3-phosphocholine + (5Z,8Z,11Z,14Z)-eicosatetraenoate + H(+); 1,2-di-(9Z-octadecenoyl)-sn-glycero-3-phospho-(1'-sn-glycerol) + H2O = 1-(9Z-octadecenoyl)-sn-glycero-3-phospho-(1'-sn-glycerol) + (9Z)-octadecenoate + H(+); 1-octadecanoyl-2-(5Z,8Z,11Z,14Z-eicosatetraenoyl)-sn-glycero-3-phosphate + H2O = 1-octadecanoyl-sn-glycero-3-phosphate + (5Z,8Z,11Z,14Z)-eicosatetraenoate + H(+); 1-hexadecanoyl-sn-glycero-3-phosphocholine + H2O = sn-glycerol 3-phosphocholine + hexadecanoate + H(+); 2-(prostaglandin E2)-sn-glycero-3-phosphoethanolamine + H2O = sn-glycero-3-phosphoethanolamine + prostaglandin E2 + H(+); 2-[(15S)-hydroxy-(5Z,8Z,11Z,13E)-eicosatetraenoyl]-sn-glycero-3-phosphocholine + H2O = (15S)-hydroxy-(5Z,8Z,11Z,13E)-eicosatetraenoate + sn-glycerol 3-phosphocholine + H(+); 2-[(15R)-hydroxy-(5Z,8Z,11Z,13E)-eicosatetraenoyl]-sn-glycero-3-phosphocholine + H2O = (15R)-hydroxy-(5Z,8Z,11Z,13E)-eicosatetraenoate + sn-glycerol 3-phosphocholine + H(+); 2-(prostaglandin E2)-sn-glycero-3-phosphocholine + H2O = prostaglandin E2 + sn-glycerol 3-phosphocholine + H(+); 2-[(11R)-hydroxy-(5Z,8Z,12E,14Z)-eicosatetraenoyl]-sn-glycero-3-phosphocholine + H2O = (11R)-hydroxy-(5Z,8Z,12E,14Z)-eicosatetraenoate + sn-glycerol 3-phosphocholine + H(+); 1-(5Z,8Z,11Z,14Z-eicosatetraenoyl)-2-O-hexadecyl-sn-glycero-3-phosphocholine + H2O = 2-O-hexadecyl-sn-glycero-3-phosphocholine + (5Z,8Z,11Z,14Z)-eicosatetraenoate + H(+); 1-octadecanoyl-2-(5Z,8Z,11Z,14Z-eicosatetraenoyl)-sn-glycero-3-phosphocholine + glycerol = 1-(5Z,8Z,11Z,14Z-eicosatetraenoyl)-glycerol + 1-octadecanoyl-sn-glycero-3-phosphocholine; 1-octadecanoyl-2-(9Z,12Z,15Z-octadecatrienoyl)-sn-glycero-3-phosphocholine + glycerol = 1-(9Z,12Z,15Z-octadecatrienoyl)-glycerol + 1-octadecanoyl-sn-glycero-3-phosphocholine
- Dihydroxyacetone phosphate acyltransferase (EC 2.3.1.42), 5 proteins: dihydroxyacetone phosphate + an acyl-CoA = a 1-acylglycerone 3-phosphate + CoA; dihydroxyacetone phosphate + hexadecanoyl-CoA = 1-hexadecanoylglycerone 3-phosphate + CoA
- Digeranylgeranylglycerophospholipid reductase 2 (EC 1.3.-.-), 3 proteins: a 2,3-bis-O-phytanyl-sn-glycerol 1-phospholipid + 8 A = a 2,3-bis-O-(geranylgeranyl)-sn-glycerol 1-phospholipid + 8 AH2; 2,3-bis-O-(phytanyl)-sn-glycerol 1-phosphate + 8 A = 2,3-bis-O-(geranylgeranyl)-sn-glycerol 1-phosphate + 8 AH2; CDP-2,3-bis-O-(geranylgeranyl)-sn-glycerol + 8 AH2 = CDP-2,3-bis-O-(phytanyl)-sn-glycerol + 8 A; archaetidylserine + 8 AH2 = 2,3-bis-O-phytanyl-sn-glycero-3-phospho-L-serine + 8 A
- Digeranylgeranylglycerophospholipid reductase 1 (EC 1.3.-.-), 3 proteins: a 2,3-bis-O-phytanyl-sn-glycerol 1-phospholipid + 8 A = a 2,3-bis-O-(geranylgeranyl)-sn-glycerol 1-phospholipid + 8 AH2; 2,3-bis-O-(phytanyl)-sn-glycerol 1-phosphate + 8 A = 2,3-bis-O-(geranylgeranyl)-sn-glycerol 1-phosphate + 8 AH2; CDP-2,3-bis-O-(geranylgeranyl)-sn-glycerol + 8 AH2 = CDP-2,3-bis-O-(phytanyl)-sn-glycerol + 8 A; archaetidylserine + 8 AH2 = 2,3-bis-O-phytanyl-sn-glycero-3-phospho-L-serine + 8 A
- Digeranylgeranylglycerophospholipid reductase (EC 1.3.1.101), 3 proteins: 2,3-bis-O-(phytanyl)-sn-glycerol 1-phosphate + 8 NADP(+) = 2,3-bis-O-(geranylgeranyl)-sn-glycerol 1-phosphate + 8 NADPH + 8 H(+); 2,3-bis-O-(phytanyl)-sn-glycerol 1-phosphate + 8 NAD(+) = 2,3-bis-O-(geranylgeranyl)-sn-glycerol 1-phosphate + 8 NADH + 8 H(+); a 2,3-bis-O-phytanyl-sn-glycerol 1-phospholipid + 8 A = a 2,3-bis-O-(geranylgeranyl)-sn-glycerol 1-phospholipid + 8 AH2; CDP-2,3-bis-O-(geranylgeranyl)-sn-glycerol + 8 AH2 = CDP-2,3-bis-O-(phytanyl)-sn-glycerol + 8 A; archaetidylserine + 8 AH2 = 2,3-bis-O-phytanyl-sn-glycero-3-phospho-L-serine + 8 A
- Alpha-glycerophosphate oxidase (EC 1.1.3.21), 2 proteins: sn-glycerol 3-phosphate + O2 = dihydroxyacetone phosphate + H2O2
- Archaetidylserine synthase (EC 2.7.8.38), 1 protein: CDP-2,3-bis-O-(geranylgeranyl)-sn-glycerol + L-serine = archaetidylserine + CMP + H(+); CDP-2,3-bis-O-(phytanyl)-sn-glycerol + L-serine = 2,3-bis-O-phytanyl-sn-glycero-3-phospho-L-serine + CMP + H(+)
- Ferredoxin, 1 protein
- Digeranylgeranylglycerophospholipid reductase 1 (EC 1.3.7.11), 1 protein: a 2,3-bis-O-phytanyl-sn-glycerol 1-phospholipid + 8 oxidized 2[4Fe-4S]-[ferredoxin] = a 2,3-bis-O-(geranylgeranyl)-sn-glycerol 1-phospholipid + 8 reduced 2[4Fe-4S]-[ferredoxin] + 16 H(+); 2,3-bis-O-(phytanyl)-sn-glycerol 1-phosphate + 8 oxidized 2[4Fe-4S]-[ferredoxin] = 2,3-bis-O-(geranylgeranyl)-sn-glycerol 1-phosphate + 8 reduced 2[4Fe-4S]-[ferredoxin] + 16 H(+); a 2,3-bis-O-phytanyl-sn-glycerol 1-phospholipid + 8 A = a 2,3-bis-O-(geranylgeranyl)-sn-glycerol 1-phospholipid + 8 AH2; CDP-2,3-bis-O-(geranylgeranyl)-sn-glycerol + 8 AH2 = CDP-2,3-bis-O-(phytanyl)-sn-glycerol + 8 A; archaetidylserine + 8 AH2 = 2,3-bis-O-phytanyl-sn-glycero-3-phospho-L-serine + 8 A
- Digeranylgeranylglycerophospholipid reductase 2 (EC 1.3.7.11), 1 protein: a 2,3-bis-O-phytanyl-sn-glycerol 1-phospholipid + 8 oxidized 2[4Fe-4S]-[ferredoxin] = a 2,3-bis-O-(geranylgeranyl)-sn-glycerol 1-phospholipid + 8 reduced 2[4Fe-4S]-[ferredoxin] + 16 H(+); 2,3-bis-O-(phytanyl)-sn-glycerol 1-phosphate + 8 oxidized 2[4Fe-4S]-[ferredoxin] = 2,3-bis-O-(geranylgeranyl)-sn-glycerol 1-phosphate + 8 reduced 2[4Fe-4S]-[ferredoxin] + 16 H(+); a 2,3-bis-O-phytanyl-sn-glycerol 1-phospholipid + 8 A = a 2,3-bis-O-(geranylgeranyl)-sn-glycerol 1-phospholipid + 8 AH2; CDP-2,3-bis-O-(geranylgeranyl)-sn-glycerol + 8 AH2 = CDP-2,3-bis-O-(phytanyl)-sn-glycerol + 8 A; archaetidylserine + 8 AH2 = 2,3-bis-O-phytanyl-sn-glycero-3-phospho-L-serine + 8 A
- Digeranylgeranylglycerophospholipid reductase 3 (EC 1.3.-.-), 1 protein: a 2,3-bis-O-phytanyl-sn-glycerol 1-phospholipid + 8 A = a 2,3-bis-O-(geranylgeranyl)-sn-glycerol 1-phospholipid + 8 AH2; 2,3-bis-O-(phytanyl)-sn-glycerol 1-phosphate + 8 A = 2,3-bis-O-(geranylgeranyl)-sn-glycerol 1-phosphate + 8 AH2; CDP-2,3-bis-O-(geranylgeranyl)-sn-glycerol + 8 AH2 = CDP-2,3-bis-O-(phytanyl)-sn-glycerol + 8 A; archaetidylserine + 8 AH2 = 2,3-bis-O-phytanyl-sn-glycero-3-phospho-L-serine + 8 A
- Glycerol-3-phosphate dehydrogenase [NAD(+)] 1, chloroplastic (EC 1.1.1.8), 1 protein: sn-glycerol 3-phosphate + NAD(+) = dihydroxyacetone phosphate + NADH + H(+)
- Glycerol-3-phosphate dehydrogenase [NAD(+)] 2, chloroplastic (EC 1.1.1.8), 1 protein: sn-glycerol 3-phosphate + NAD(+) = dihydroxyacetone phosphate + NADH + H(+)
- Glycerol-3-phosphate dehydrogenase [NAD(+)], chloroplastic (EC 1.1.1.8), 1 protein: sn-glycerol 3-phosphate + NAD(+) = dihydroxyacetone phosphate + NADH + H(+)
